Pathway figure: Genetic and molecular control of Osterix in skeletal formation
Paper: Genetic and molecular control of Osterix in skeletal formation. Krishna M. Sinha, et al. J Cell Biochem. ;114(5):975-984. PMC3725781, F1
Candidate Homo sapiens genes, from OCR of the figure and alias matching: SOX9, RUNX2, COL1A1, BMP2, IGF1, XBP1

Caption: Multipotent mesenchymal precursors in condensed mesenchymes differentiate into Sox9-expressing osteochondroprogenitors, which segregate into chondrocytes that express high levels of Sox9, and preosteoblasts that express high levels of Runx2 and low level of Col1a1 and Akp. Osx expression is needed to accomplish the differentiation of preosteoblasts to mature and functional osteoblasts that express high levels of osteoblast markers including Col1a1, Akp, Bsp, and Oc. Osx controls the genetic program of osteoblast differentiation (shown in light blue area). Functional osteoblasts produce extracellular matrix molecules which form a calcified bone matrix. Osx-null cells are arrested in their differentiation and acquire chondrocytes phenotype by expressing chrondrocyte markers. The molecular control of Osx is depicted in light yellow area. Expression of Osx mRNA and protein is positively regulated by signaling pathways (BMP2, MAPK, Igf1), Runx2, Dlx5, ER-stress pathway (IRE1a/XBP1), and negatively regulated by DNA methylation and microRNAs, p53, and TNF. The transcriptional activity of Osx is documented by NFATc as positive regulator and by NO66 histone demethylase as negative regulator.
